MNXR119582: reaction in the MetaNetX namespace

Reaction: fumiquinazoline F + 3 diphosphate + 2 H(+) + 3 AMP + H2O = L-alanine + anthranilate + 3 ATP + L-tryptophan
Mass and charge balanced.
Compounds:
- fumiquinazoline F (MNXM1100870; chebi:64550), C21H18N4O2, charge 0, SMILES C[C@@H]1NC(=O)[C@@H](CC2=CNC3=CC=CC=C23)N2C(=O)C3=CC=CC=C3N=C12
- diphosphate (MNXM11; chebi:33019), HO7P2, charge -3, SMILES [H]OP(=O)([O-])OP(=O)([O-])[O-]
- H(+) (MNXM1; mnx:PROTON), H, charge 1, SMILES [H+]
- AMP (MNXM728294; chebi:456215), C10H12N5O7P, charge -2, SMILES NC1=NC=NC2=C1N=CN2[C@@H]1O[C@H](COP(=O)([O-])[O-])[C@@H](O)[C@H]1O
- H2O (WATER; mnx:WATER), H2O, charge 0, SMILES [H]O[H]
- L-alanine (MNXM1105732; chebi:57972), C3H7NO2, charge 0, SMILES C[C@H]([NH3+])C(=O)[O-]
- anthranilate (MNXM188; chebi:16567), C7H6NO2, charge -1, SMILES NC1=C(C(=O)[O-])C=CC=C1
- ATP (MNXM3; chebi:30616), C10H12N5O13P3, charge -4, SMILES NC1=NC=NC2=C1N=CN2[C@@H]1O[C@H](COP(=O)([O-])OP(=O)([O-])OP(=O)([O-])[O-])[C@@H](O)[C@H]1O
- L-tryptophan (MNXM741553; chebi:57912), C11H12N2O2, charge 0, SMILES [NH3+][C@@H](CC1=CNC2=C1C=CC=C2)C(=O)[O-]
EC numbers: 6.3.2; 6.3.2.-

The same reaction in each source database:
- KEGG R12417: Anthranilate + L-Tryptophan + L-Alanine + 3 ATP <=> Fumiquinazoline F + 3 AMP + 3 Diphosphate + H2O
- MetaCyc RXN-15746: anthranilate + L-tryptophan + L-alanine + 3 ATP => fumiquinazoline F + 3 diphosphate + 3 AMP + H2O + 2 H+
- ModelSEED rxn45375: 3 ATP + L-Alanine + L-Tryptophan + Anthranilate = H2O + 3 PPi + 3 AMP + 5 H+ + FQF
